Two pathways for glutamate synthesis
Nitrogen Assimilation in Escherichia coli: Putting Molecular Data into a Systems Perspective. Wally C. van Heeswijk, et al. Microbiol Mol Biol Rev. 2013 Dec;77(4):628-695. PMC3973380, F1

Two pathways for glutamate synthesis. The left panel shows the GDH pathway, and the right panel shows the cyclic GS-GOGAT pathway. The basic characteristics of the two pathways are shown in the box below the scheme. The GDH pathway consists of a single enzyme, glutamate dehydrogenase (GDH). One net glutamate is produced from the reductive amination of 2-oxoglutarate; no ATP is involved, and GDH had a relatively low affinity for ammonium. The cyclic GS-GOGAT pathway consists of two enzymes, i.e., glutamine synthetase (GS) and glutamate synthase (GOGAT), which, in a cyclic configuration in effect, also produces one net glutamate by reductive amination of 2-oxoglutarate. However, one ATP is invested for every amino group assimilated, and GS has a relatively high affinity for ammonium.
